# calcitriol
Type: small molecule
Organism: Homo sapiens
Identifier: CHEBI:17823

Targets:
- calcitriol (small molecule) up-regulates the quantity of calcitetrol (small molecule) as its precursor. PMID 30080183
- calcitriol (small molecule) up-regulates the quantity of propan-2-ol (small molecule) as its precursor. PMID 30080183